Candidate Homo sapiens genes, from OCR of the figure and alias matching: HMGB1, TLR4, LBP, CD14, MYD88, MTOR

Caption: TLR4 signaling pathway: TLR4 is localized on the cell surface for ligand recognition, some of which are recognized after TLR4 interacting with MD2, even requiring CD14 and/or LBP involvement. Once activated by ligands on the cell surface, the TLR4/MD2 complex engage two separate downstream signaling pathways: the MyD88-dependent pathway and the TRIF-dependent pathway. The MyD88-dependent pathway mediates inflammatory response via some important transduction signaling such as NF-κB, PI3K/Akt, CaMK II, and MAPK, which promote NF-κB nuclear translocation and accelerate AP-1 transcriptional activation, and eventually leading to the secretion of inflammatory cytokines. In addition, there is crosstalk between MAPK and CaMK II signaling. TRIF plays an essential role in the MyD88-independent pathway through TLR4, type I IFNs are a crucial downstream molecule mediating hypertension and cardiac hypertrophy. Abbreviations: TLR4, Toll-like receptor 4; MD2, Myeloid differentiation protein 2; LBP, LPS binding protein; MyD88, Myeloid differentiation protein 88; TRIF, TIR-domain containing adaptor-inducing interferon-β; NF-κB, Nuclear factor-κB; PI3K/Akt, Phosphatidylinositol 3-kinase/Protein kinase B; CaMK II, Ca2+/calmodulin-dependent protein kinase; MAPK, Mitogen-activated protein kinase; AP-1, Activator protein-1; IFNs, Interferons.
Paper: Key Player in Cardiac Hypertrophy, Emphasizing the Role of Toll-Like Receptor 4. Zheng Xiao, et al. Front Cardiovasc Med. 2020;7:579036. PMC7725871, F2
Pathway figure: TLR4 signaling pathway: TLR4 is localized on the cell surface for ligand recognition, some of which are recognized after TLR4 interacting with MD2, even requiring CD14 and/or LBP involvement
